glycine reductase complex component B subunit alpha and beta
KEGG ortholog K10671
Symbol: grdE
EC: 1.21.4.2

Functional classification:
  KEGG Orthology (KO) > Not Included in Pathway or Brite > Unclassified: metabolism > Enzymes with EC numbers
  Enzymes > 1. Oxidoreductases > 1.21  Catalysing the reaction X-H + Y-H = X-Y > 1.21.4  With a disulfide as acceptor > 1.21.4.2  glycine reductase

Cross-references:
  GO: 0030699

References:
  Wagner M et al. Substrate-specific selenoprotein B of glycine reductase from Eubacterium acidaminophilum. Biochemical and molecular analysis. Eur J Biochem 260:38-49 (1999) doi:10.1046/j.1432-1327.1999.00107.x
